Reaction: water (CHEBI:15377) + D-ribulose 1,5-bisphosphate(4-) (CHEBI:57870) + carbon dioxide (CHEBI:16526) => 2 3-phosphonato-D-glycerate(3-) (CHEBI:58272) + 2 hydron (CHEBI:15378)

Catalytic residues:
- Lys329 (LysNone in PDB 1rba chain A, CATH 3.20.20.110): electrostatic stabiliser
- Asp193 (Asn193 in PDB 1rba chain A, CATH 3.20.20.110): metal ligand
- Glu194 (Glu194 in PDB 1rba chain A, CATH 3.20.20.110): metal ligand
- His287 (His287 in PDB 1rba chain A, CATH 3.20.20.110): activator, increase nucleophilicity, proton acceptor
- Asn192 (Asn192 in PDB 1rba chain A, CATH 3.20.20.110): electrostatic stabiliser
- Lys191 (Lys191 in PDB 1rba chain A, CATH 3.20.20.110): electron pair donor, metal ligand, nucleophile
- His321 (His321 in PDB 1rba chain A, CATH 3.20.20.110): electrostatic stabiliser
- Lys166 (Lys166 in PDB 1rba chain A, CATH 3.20.20.110): electrostatic stabiliser, proton acceptor, proton donor

Mechanism proposal 1 (rating 3 of 3): Rubisco has to be activated for reaction. Activation is achieved by carbamylation of a lysine residue(Lys191). This reaction creates a binding site for a Mg(II) ion that stabilises the carbamate by monodentate and completes the active site of the enzyme. After activation, RuBP binds to the enzyme, O2 and O3 become coordinated to Mg(II) ions, displacing 2 water molecules. The coodination of O2 and O3 by Mg(II) ion increases acidity of the protons attached to C3 and O3, thus assisting their subsequent removal. The first step of the reaction is the removal of the proton at the C3 carbon atom of RUBP by carbamate. The combined effect of the Mg2+ polarising the C2 carbonyl and the proximity of a carbamino oxygen positioned to accept the proton favours the formation of the C2-C3 enediolate. The enediol intermediate is further stabilised by protonation of the C2 oxygen by the protonated carbamate. The fact that C3 proton is not conserved in upper 3-P-lgycerate is explained by a proton transfer from C3 to the carbamate and then to O2 which is then abstracted by Lys166. An enediolate is created in which O2 is unprotonated and O3 is protonated and again, carbamate facilitates the transfer of proton from O3 to O2. The next step is the addition of CO2 to the enediolate intermediate. The precise details of the reaction of the enediolate with CO2 and water are unclear. Both a sequential, two step reaction and a concerted mechanism are plausible. In the two step sequential mechanism, the electrons from the enediolate oxygen at C3 forms a double bond, permitting attack of C2 on CO2 to form an intermediate with a keto group at C3. Then, a water molecule, activated by His287, nucleophilically attack the C3 keto group. The alternative mechanism is a concerted one in which attack of water at C3 occurs in the same transition state as attack on CO2. In both case, Lys329 facilitates the addition of CO2 by polarising the 2 oxygen of CO2 and in the former case, it also stabilises the transition state of the carboxylate intermediate. Once the six-carbon hydrated ketone intermediate is formed, C2-C3 bond is cleaved. Cleavage of C2-C3 bond is facilitated by proton removal from OH group at C3. Carbamate on Lys191, again, acts as a base here. Following cleavage of the bond between C2 and C3, one molecule of 3-PGA is immediately yielded from carbon atoms C3 to C5, whereas the second molecule of D-3-PGA is produced by stereospecific protonation of the carbanion derived from C1 and C2.Protonated Lys166 is ideally positioned to act as the acid for this step. The rotation of C1 and C2 leading to aci-carboxylate formation brings C2 in contact with Lys166 and facilitate the protonation. Side chain carbonyl oxygen of Asn192 forms a hydrogen bond to carbamate NH to increase the positive charge of the nitrogen, enhancing the effectiveness of carbamate to act as a base. Based on site mutagenesis, His321 is also found to be stabilising the transition states of the reaction.
Step 1. Lys191 carries out a nucleophilic attack on a CO2 molecule. This will produce an intermediate which will become a carbamate which will coordinate the magnesium ion in the later stages of catalysis.
Step 2. The intermediate tautomerizes into the carbamate. Magnesium and RUBP binding then occur sequentially.
Step 3. The uncoordinated oxyanion of the carbamate deprotonates C3, causing a keto-enol tautomerization. The enolate is stabilized by the magnesium ion, Lys166, Lys329 and His321.
Step 4. Water attacks C3 of the C=C bond and C2 attacks a CO2 molecule. Lys166 abstracts a proton from the C3 hydroxyl and His287 activates the water molecule.
Step 5. The C3-C2 bond is cleaved forming one of the 3-phosphoglycerate products and an enolate of another 3PG molecule.
Step 6. The enolate intermediate tautomerizes into 3PG, this is assisted by protonation from Lys166 and the Lys191 carbamate.
Chemical components: bimolecular nucleophilic addition, overall product formed, bimolecular electrophilic addition, native state of enzyme is not regenerated, tautomerisation (not keto-enol), assisted keto-enol tautomerisation, coordination to a metal ion, heterolysis, overall reactant used, proton transfer
References: (PMID:11848907); (PMID:2545684); (PMID:3151016); (PMID:6784749); (PMID:6778504); (PMID:8909282); (PMID:12242387); (PMID:8648644)

The enzyme is ribulose-bisphosphate carboxylase (type II) (EC 4.1.1.39), M-CSA entry 797. Reference protein: cbbM (P04718) of Rhodospirillum rubrum.
Ribulose-bisphosphate carboxylase/oxygenase (RuBisCO) is the enzyme responsible for the initial step of carbon fixation during photosynthesis. RuBisCO carboxylates one molecule of ribulose-bisphosphate (RuBP), yielding two molecules of 3-phosphoglycerate(PGA). The latter is subsequently used partly to regenerate RuBP in the Calvin cycle and partly to build up sugar compounds. RuBisCO also acts as an oxygenase with RuBP as substrate. The oxygenation of RuBP initiates photorespiration, a pathway in which energy initially accumulated through the light reactions is lost as heat, with no apparent benefit for the plant. In higher plants and the majority of photosynthetic microorganisms, RuBP-carboxylase is composed of eight large and eight small subunits, forming a hexadecameric structure, L8S8. In contrast, in some photosynthetic bacteria, RuBisCO is a dimer of only large subunits.
